Pathway figure: Notch signaling pathway
Paper: Ischemic stroke and Neurogenesis in the Subventricular Zone. Rui Lan Zhang, et al. Neuropharmacology. ;55(3):345-352. PMC2562038, Figure 2
Possible Homo sapiens genes, matched automatically to the figure's text: NOTCH3, HES2, HES4, HES1, NOTCH2, HES6, HES5, NOTCH4, HES7, NOTCH1, HES3, RBPJ

Caption: The Notch signaling pathway. When ligands including Delta-like and Jagged families from signaling cells bind to Notch receptor in signaling receiving cells, NICD is cleaved by the γ-secretase enzyme complex. The NICD translocates into the nucleus and associates with CBF1 and others to activate target genes including Hes family members.
